H2O (part 6 of 15)
KEGG compound C00001

## Reactions
- 3,4-Dihydroxy-3,4-dihydro-9-fluorenone <=> 4-Hydroxy-9-fluorenone + H2O (R05543)
- 2-Hydroxy-4-(2-oxo-1,3-dihydro-2H-inden-1-ylidene)but-2-enoic acid + H2O <=> 1-Formyl-2-indanone + Pyruvate (R05544)
- 1-Formyl-2-indanone + H2O <=> 2-Indanone + CO2 + 2 H+ + 2 e- (R05545)
- 2-Amino-5-oxocyclohex-1-enecarbonyl-CoA + 2 H2O <=> 1,4-Cyclohexanedione + Ammonia + CO2 + CoA (R05546)
- Paraoxon + H2O <=> Diethylphosphoric acid + 4-Nitrophenol (R05548, EC 3.1.8.1)
- D-Gal alpha 1->6D-Gal alpha 1->6D-Glucose + H2O <=> D-Galactose + Melibiose (R05549, EC 3.2.1.22)
- Acrylic acid + Ammonia <=> Acrylamide + H2O (R05551, EC 3.5.1.4)
- Chorismate + Ammonia <=> 4-Amino-4-deoxychorismate + H2O (R05552, EC 2.6.1.85)
- (S)-Ureidoglycine + H2O <=> (S)-Ureidoglycolate + Ammonia (R05554, EC 3.5.3.26)
- Atrazine + H2O <=> Hydroxyatrazine + Hydrochloric acid (R05558, EC 3.8.1.8)
- Hydroxyatrazine + H2O <=> N-Isopropylammelide + Ethylamine (R05559, EC 3.5.4.43)
- N-Isopropylammelide + H2O <=> Cyanuric acid + Isopropylamine (R05560, EC 3.5.4.42)
- Biuret + H2O <=> Urea-1-carboxylate + Ammonia (R05563, EC 3.5.1.84)
- Deisopropyldeethylatrazine + H2O <=> 2-Chloro-4-hydroxy-6-amino-1,3,5-triazine + Ammonia (R05569, EC 3.8.1.8)
- Deisopropylatrazine + H2O <=> Deisopropylhydroxyatrazine + Hydrochloric acid (R05572, EC 3.8.1.-)
- N-Ethylammelide + H2O <=> Cyanuric acid + Ethylamine (R05573, EC 3.5.4.-)
- Deisopropylhydroxyatrazine + H2O <=> N-Ethylammelide + Ammonia (R05574, EC 3.5.4.-)
- Benzamide + H2O <=> Benzoate + Ammonia (R05590, EC 3.5.1.4)
- Benzonitrile + 2 H2O <=> Benzoate + Ammonia (R05591, EC 3.5.5.1)
- 2-Oxocyclohexane-1-carbonyl-CoA + H2O <=> Pimeloyl-CoA (R05592, EC 3.1.2.-)
- 2-Hydroxy-6-oxocyclohexane-1-carbonyl-CoA + H2O <=> 3-Hydroxypimeloyl-CoA (R05593, EC 3.7.1.21)
- 6-Oxocyclohex-1-ene-1-carbonyl-CoA + 2 H2O <=> 3-Hydroxypimeloyl-CoA (R05594, EC 3.7.1.21)
- Crotonoyl-CoA + H2O <=> 3-Hydroxybutanoyl-CoA (R05595, EC 4.2.1.17)
- Benzonitrile + H2O <=> Benzamide (R05596, EC 4.2.1.84)
- Cyclohexa-1,5-diene-1-carbonyl-CoA + H2O <=> 6-Hydroxycyclohex-1-ene-1-carbonyl-CoA (R05597, EC 4.2.1.100)
- E-Phenylitaconyl-CoA + H2O <=> (2S)-[(R)-Hydroxy(phenyl)methyl]succinyl-CoA (R05599, EC 4.2.1.180, 4.2.1.-)
- Cyclohex-1-ene-1-carbonyl-CoA + H2O <=> 2-Hydroxycyclohexane-1-carbonyl-CoA (R05600, EC 4.2.1.-)
- 6-Carboxyhex-2-enoyl-CoA + H2O <=> 3-Hydroxypimeloyl-CoA (R05601, EC 4.2.1.-)
- 6-Hydroxycyclohex-1-ene-1-carbonyl-CoA + H2O <=> 2,6-Dihydroxycyclohexane-1-carbonyl-CoA (R05602, EC 4.2.1.-)
- Phenolic phosphate + CO2 + H2O <=> 4-Hydroxybenzoate + Orthophosphate (R05603, EC 4.1.1.123, 6.4.1.-)
- D-Mannonate <=> 2-Dehydro-3-deoxy-D-gluconate + H2O (R05606, EC 4.2.1.8)
- D-Galactarate <=> 5-Dehydro-4-deoxy-D-glucarate + H2O (R05608, EC 4.2.1.42)
- Chlorophyll a + H2O <=> Chlorophyllide + Phytol (R05618, EC 3.1.1.14)
- Trimethylamine + NADPH + H+ + Oxygen <=> Trimethylamine N-oxide + NADP+ + H2O (R05623, EC 1.14.13.148)
- H2O + Levan(m+n) <=> Levan(m) + Levan(n) (R05624, EC 3.2.1.65)
- Phenol + ATP + H2O <=> Phenolic phosphate + AMP + Orthophosphate (R05625, EC 2.7.1.238, 2.7.9.-)
- di-trans,poly-cis-Undecaprenyl diphosphate + H2O <=> di-trans,poly-cis-Undecaprenyl phosphate + Orthophosphate (R05627, EC 3.6.1.27)
- 1-Hydroxy-2-naphthoate + NADH + H+ + Oxygen <=> Naphthalene-1,2-diol + CO2 + NAD+ + H2O (R05632, EC 1.14.13.1, 1.14.13.135)
- Formyl-L-methionyl peptide + H2O <=> Methionyl peptide + Formate (R05635, EC 3.5.1.88)
- Lanosterol + 3 [Reduced NADPH---hemoprotein reductase] + 3 Oxygen <=> 4,4-Dimethyl-5alpha-cholesta-8,14,24-trien-3beta-ol + Formate + 3 [Oxidized NADPH---hemoprotein reductase] + 4 H2O (R05640, EC 1.14.14.154)
- 2-Carboxybenzaldehyde + NAD+ + H2O <=> Phthalate + NADH + H+ (R05643, EC 1.2.1.78)
- D-glycero-beta-D-manno-Heptose 1,7-bisphosphate + H2O <=> D-glycero-beta-D-manno-Heptose 1-phosphate + Orthophosphate (R05647, EC 3.1.3.82)
- cis-4-(1'-Hydroxynaphth-2'-yl)-2-oxobut-3-enoate + H2O <=> 1-Hydroxy-2-naphthaldehyde + Pyruvate (R05648, EC 4.1.2.-)
- 1-Hydroxy-2-naphthaldehyde + NAD+ + H2O <=> 1-Hydroxy-2-naphthoate + NADH + H+ (R05649, EC 1.2.1.-)
- Phenanthrene + Oxygen + NADH + H+ <=> Phenanthrene-9,10-oxide + H2O + NAD+ (R05653, EC 1.14.13.-)
- Phenanthrene + Oxygen + NADH + H+ <=> Phenanthrene-1,2-oxide + H2O + NAD+ (R05654, EC 1.14.13.-)
- Phenanthrene + Oxygen + NADH + H+ <=> 1-Phenanthrol + H2O + NAD+ (R05655, EC 1.14.13.-)
- Phenanthrene-9,10-oxide + H2O <=> trans-9(S),10(S)-Dihydrodiolphenanthrene (R05658, EC 3.3.2.-)
- 2,4,6/3,5-Pentahydroxycyclohexanone <=> D-2,3-Diketo 4-deoxy-epi-inositol + H2O (R05659)
- 2-Methylbenzaldehyde + NADP+ + H2O <=> o-Toluate + NADPH + H+ (R05663, EC 1.2.1.28, 1.2.1.7)
- 3-Methylbenzaldehyde + NADP+ + H2O <=> m-Methylbenzoate + NADPH + H+ (R05664, EC 1.2.1.28, 1.2.1.7)
- Toluene + NADH + H+ + Oxygen <=> 4-Cresol + NAD+ + H2O (R05666, EC 1.14.13.236)
- N-Acetylpuromycin + H2O <=> Puromycin + Acetate (R05677)
- Adenosine + 2 Oxygen + H2O <=> 9-Riburonosyladenine + 2 Hydrogen peroxide (R05695, EC 1.1.3.39)
- 5'-Dehydroadenosine + Oxygen + H2O <=> 9-Riburonosyladenine + Hydrogen peroxide (R05697, EC 1.1.3.39)
- 4-Hydroxy-3-methoxy-benzaldehyde + NAD+ + H2O <=> Vanillate + NADH + H+ (R05699, EC 1.2.1.67)
- Coniferyl aldehyde + H2O + NAD+ <=> Ferulate + NADH + H+ (R05700, EC 1.2.1.68)
- Coniferyl aldehyde + H2O + NADP+ <=> Ferulate + NADPH + H+ (R05701, EC 1.2.1.68)
- N6-(Delta2-Isopentenyl)-adenine + H2O + Acceptor <=> Adenine + 3-Methyl-2-butenal + Reduced acceptor (R05708, EC 1.5.99.12)
- Ammonia + 2 H2O + 6 Ferricytochrome c <=> Nitrite + 6 Ferrocytochrome c + 6 H+ (R05712, EC 1.7.2.2)
- Leucocyanidin + 2-Oxoglutarate + Oxygen <=> Taxifolin + Succinate + CO2 + H2O (R05723, EC 1.14.20.4)
- Quinine + [Reduced NADPH---hemoprotein reductase] + Oxygen <=> 3-Hydroxyquinine + [Oxidized NADPH---hemoprotein reductase] + H2O (R05727, EC 1.14.14.55)
- (E)-4-Hydroxyphenylacetaldehyde oxime + [Reduced NADPH---hemoprotein reductase] + Oxygen <=> (S)-4-Hydroxymandelonitrile + [Oxidized NADPH---hemoprotein reductase] + 2 H2O (R05728, EC 1.14.14.37)
- Propylene + NADH + H+ + Oxygen <=> (2R)-1,2-Epoxypropane + NAD+ + H2O (R05729, EC 1.14.13.69)
- Propylene + NADH + H+ + Oxygen <=> (S)-1,2-Epoxypropane + NAD+ + H2O (R05730, EC 1.14.13.69)
- Obtusifoliol + 3 [Reduced NADPH---hemoprotein reductase] + 3 Oxygen <=> 4alpha-Methyl-5alpha-ergosta-8,14,24(28)-trien-3beta-ol + Formate + 3 [Oxidized NADPH---hemoprotein reductase] + 4 H2O (R05731, EC 1.14.14.154)
- (S)-N-Methylcoclaurine + [Reduced NADPH---hemoprotein reductase] + Oxygen <=> 3'-Hydroxy-N-methyl-(S)-coclaurine + [Oxidized NADPH---hemoprotein reductase] + H2O (R05732, EC 1.14.14.102)
- 4alpha-Hydroxymethyl-4beta-methyl-5alpha-cholest-7-en-3beta-ol + 2 Ferrocytochrome b5 + Oxygen + 2 H+ <=> 3beta-Hydroxy-4beta-methyl-5alpha-cholest-7-ene-4alpha-carbaldehyde + 2 Ferricytochrome b5 + 2 H2O (R05733, EC 1.14.18.9)
- 3beta-Hydroxy-4beta-methyl-5alpha-cholest-7-ene-4alpha-carbaldehyde + 2 Ferrocytochrome b5 + Oxygen + 2 H+ <=> 3beta-Hydroxy-4beta-methyl-5alpha-cholest-7-ene-4alpha-carboxylate + 2 Ferricytochrome b5 + H2O (R05734, EC 1.14.18.9)
- Acetone + HCO3- + 2 ATP + 3 H2O <=> Acetoacetate + 2 AMP + 4 Orthophosphate (R05735, EC 6.4.1.6)
- Choline + Oxygen + 2 Reduced ferredoxin + 2 H+ <=> Betaine aldehyde hydrate + H2O + 2 Oxidized ferredoxin (R05739, EC 1.14.15.7)
- Linoleate + 2 Ferrocytochrome b5 + Oxygen + 2 H+ <=> Crepenynate + 2 Ferricytochrome b5 + 2 H2O (R05740, EC 1.14.19.39)
- 7-O-Methylluteone + NADPH + H+ + Oxygen <=> Dihydrofurano derivative + NADP+ + H2O (R05741, EC 1.14.99.34)
- Thiophene-2-carbonyl-CoA + Reduced acceptor + Oxygen <=> 5-Hydroxythiophene-2-carbonyl-CoA + Acceptor + H2O (R05742, EC 1.14.99.35)
- Ethylbenzene + H2O + Acceptor <=> (S)-1-Phenylethanol + Reduced acceptor (R05745, EC 1.17.99.2)
- Phosphonic acid + NAD+ + H2O <=> Orthophosphate + NADH + H+ (R05746, EC 1.20.1.1)
- Methylarsonate + 2 Glutathione <=> Methanearsonous acid + Glutathione disulfide + H2O (R05748, EC 1.20.4.2)
- Dopamine + Secologanin <=> Deacetylipecoside + H2O (R05749, EC 3.5.99.16)
- Dopamine + Secologanin <=> Deacetylisoipecoside + H2O (R05750, EC 3.5.99.15)
- Arsenite + H2O + 2 Oxidized azurin <=> Arsenate ion + 2 Reduced azurin + 2 H+ (R05751, EC 1.20.9.1)
- N-Cyclohexylformamide <=> Cyclohexyl isocyanide + H2O (R05771, EC 4.2.1.103)
- Feruloyl-CoA + H2O <=> 4-Hydroxy-3-methoxyphenyl-beta-hydroxypropanoyl-CoA (R05772, EC 4.1.2.61)
- UDP-glucose + Sulfite <=> UDP-6-sulfoquinovose + H2O (R05775, EC 3.13.1.1)
- Diphospho-myo-inositol polyphosphate + H2O <=> myo-Inositol polyphosphate + Orthophosphate (R05777, EC 3.6.1.52)
- 5-PP-InsP5 + H2O <=> Phytic acid + Orthophosphate (R05779, EC 3.6.1.52)
- Thiocyanate + 2 H2O <=> Carbonyl sulfide + Ammonia + HO- (R05780, EC 3.5.5.8)
- Maleimide + H2O <=> Maleamate (R05781, EC 3.5.2.16)
- N-Carbamoyl-L-amino acid + H2O <=> L-Amino acid + Ammonia + CO2 (R05782, EC 3.5.1.87)
- (R)-Mandelamide + H2O <=> (R)-Mandelate + Ammonia (R05783, EC 3.5.1.86)
- Limonene-1,2-epoxide + H2O <=> Limonene-1,2-diol (R05784, EC 3.3.2.8)
- 6-O-(beta-D-Xylopyranosyl)-beta-D-glucopyranoside + H2O <=> 6-O-(beta-D-Xylopyranosyl)-beta-D-glucopyranose + Alcohol (R05788, EC 3.2.1.149)
- (2R)-O-Phospho-3-sulfolactate + H2O <=> (2R)-3-Sulfolactate + Orthophosphate (R05789, EC 3.1.3.71)
- 2-(alpha-D-Mannosyl)-3-phosphoglycerate + H2O <=> 2-O-(alpha-D-Mannosyl)-D-glycerate + Orthophosphate (R05790, EC 3.1.3.70)
- 2-(alpha-D-Glucosyl)-sn-glycerol 3-phosphate + H2O <=> 2-O-(alpha-D-Glucopyranosyl)glycerol + Orthophosphate (R05791, EC 3.1.3.69)
- 3-(Acyloxy)acyl group of bacterial toxin + 2 H2O <=> 3-Hydroxyacyl group of bacterial toxin + 2 Fatty acid (R05792, EC 3.1.1.77)
- Cutin + H2O <=> Cutin monomer (R05793, EC 3.1.1.74)
- Poly[(R)-3-hydroxyoctanoate]n + H2O <=> Poly[(R)-3-hydroxyoctanoate]n + Poly[(R)-3-hydroxyoctanoate]x (R05796, EC 3.1.1.76)
- Poly[(R)-3-hydroxybutanoate]n-x + H2O <=> Poly[(R)-3-hydroxybutanoate]n-x + Poly[(R)-3-hydroxybutanoate]x (R05797, EC 3.1.1.75)
- Cobalt-precorrin 5 + S-Adenosyl-L-methionine + H2O <=> Cobalt-precorrin 6 + S-Adenosyl-L-homocysteine + Acetaldehyde (R05811, EC 2.1.1.-)
- Cobyrinate + 2 L-Glutamine + 2 ATP + 2 H2O <=> Cob(II)yrinate a,c diamide + 2 L-Glutamate + 2 ADP + 2 Orthophosphate (R05815, EC 6.3.5.11)
- Mannan + H2O <=> D-Mannose + Mannan (R05816, EC 3.2.1.137, 3.2.1.77)
- Inosine + Oxygen <=> 9-Riburonosylhypoxanthine + H2O (R05821, EC 1.1.3.28)
- Polyneuridine aldehyde + H2O <=> 16-Epivellosimine + CO2 + Methanol (R05825, EC 3.1.1.78)
- 10-Deoxysarpagine + [Reduced NADPH---hemoprotein reductase] + Oxygen <=> Sarpagine + [Oxidized NADPH---hemoprotein reductase] + H2O (R05828, EC 1.14.14.136)
- (19E)-Geissoschizine + [Reduced NADPH---hemoprotein reductase] + Oxygen <=> Polyneuridine aldehyde + [Oxidized NADPH---hemoprotein reductase] + 2 H2O (R05829, EC 1.14.19.81, 1.14.14.-)
- 7-Deoxyloganate + [Reduced NADPH---hemoprotein reductase] + Oxygen <=> Loganate + [Oxidized NADPH---hemoprotein reductase] + H2O (R05832, EC 1.14.14.85)
- Loganate + [Reduced NADPH---hemoprotein reductase] + Oxygen <=> Secologanate + [Oxidized NADPH---hemoprotein reductase] + 2 H2O (R05833, EC 1.14.19.62)
- Glycocholate + H2O <=> Cholic acid + Glycine (R05835, EC 3.5.1.24)
- 3-Amino-2-oxopropyl phosphate + 1-Deoxy-D-xylulose 5-phosphate <=> Pyridoxine phosphate + Orthophosphate + 2 H2O (R05838, EC 2.6.99.2)
- Ethylene oxide + H2O <=> Ethylene glycol (R05842, EC 3.3.2.10)
- Dialdehyde + H+ <=> 4,21-Dehydrocorynantheine aldehyde + H2O (R05845)
- Ajmalicine + [Reduced NADPH---hemoprotein reductase] + Oxygen <=> Serpentine + [Oxidized NADPH---hemoprotein reductase] + 2 H2O + 2 H+ (R05849, EC 1.14.14.-)
- Tabersonine + [Reduced NADPH---hemoprotein reductase] + Oxygen <=> 16-Hydroxytabersonine + [Oxidized NADPH---hemoprotein reductase] + H2O (R05855, EC 1.14.14.103)
- 16-Methoxytabersonine + H2O <=> 16-Methoxy-2,3-dihydro-3-hydroxytabersonine (R05856)
- D-Alanine + H2O + Oxygen <=> Pyruvate + Ammonia + Hydrogen peroxide (R05861, EC 1.4.3.19, 1.4.3.3)
- Sarcosine + H2O + Oxygen <=> Glyoxylate + Methylamine + Hydrogen peroxide (R05862, EC 1.4.3.19)
- N-Ethylglycine + H2O + Oxygen <=> Glyoxylate + Ethylamine + Hydrogen peroxide (R05863, EC 1.4.3.19)
- 2-Hydroxy-cis-hex-2,4-dienoate + H2O <=> 4-Hydroxy-2-oxohexanoic acid (R05864, EC 4.2.1.132)
- 2-Hydroxy-5-methyl-cis,cis-muconic semialdehyde + H2O <=> Formate + 2-Hydroxy-cis-hex-2,4-dienoate (R05865, EC 3.7.1.9)
- Tabersonine + NADPH + H+ + Oxygen <=> Lochnericine + NADP+ + H2O (R05866)
- Vinorine + [Reduced NADPH---hemoprotein reductase] + Oxygen <=> Vomilenine + [Oxidized NADPH---hemoprotein reductase] + H2O (R05877, EC 1.14.14.104)
- 17-O-Acetylnorajmaline + H2O <=> Norajmaline + Acetate (R05880, EC 3.1.1.80)
- 1-Hydroxy-2-methyl-2-butenyl 4-diphosphate + 2 Reduced ferredoxin + 2 H+ <=> Isopentenyl diphosphate + 2 Oxidized ferredoxin + H2O (R05884, EC 1.17.7.4)
- G00143 + H2O <=> G00144 + Acetate (R05917, EC 3.5.1.89)
- H2O + Globotriaosylceramide <=> D-Galactose + Lactosylceramide (R05961, EC 3.2.1.22, 3.2.1.47)
- H2O + Globoside <=> N-Acetyl-D-galactosamine + Globotriaosylceramide (R05963, EC 3.2.1.52)
- H2O + Forssman antigen <=> N-Acetyl-D-galactosamine + Globoside (R05966, EC 3.2.1.49)
- H2O + G00009 <=> beta-D-Glucose + G00171 (R05979, EC 3.2.1.106)
- H2O + G00171 <=> D-Glucose + G00010 (R05980, EC 3.2.1.207)
- H2O + G00010 <=> D-Glucose + G00011 (R05981, EC 3.2.1.207)
- G00013 + 2 H2O <=> G00014 + 2 alpha-D-Mannose (R05984, EC 3.2.1.114)
- Asialo-GM1 + H2O <=> GA2 + D-Galactose (R05994, EC 3.2.1.23)
- GT1b + N-Acetylneuraminate <=> GQ1b + H2O (R05996, EC 3.2.1.18)
- GT1b + H2O <=> GD1b + N-Acetylneuraminate (R05998, EC 3.2.1.18)
- Lactosylceramide + N-Acetylneuraminate <=> GM3 + H2O (R05999, EC 3.2.1.18)
- GA2 + H2O <=> Lactosylceramide + N-Acetyl-D-galactosamine (R06001, EC 3.2.1.52)
- GM2 + H2O <=> GM3 + N-Acetyl-D-galactosamine (R06004, EC 3.2.1.52)
- GM1 + H2O <=> GM2 + D-Galactose (R06010, EC 3.2.1.23)
- GM2 + H2O <=> GA2 + N-Acetylneuraminate (R06012, EC 3.2.1.18)
- 3-Deoxyoctulosonyl-lipopolysaccharide + H2O <=> 3-Deoxy-D-manno-octulosonate + Lipopolysaccharide (R06054, EC 3.2.1.144)
- 5-Hydroxyisourate + H+ + H2O <=> (R)(-)-Allantoin + CO2 (R06063)
- 5-Hydroxyisourate + H+ + H2O <=> (S)-Allantoin + CO2 (R06064)
- Raffinose + H2O <=> D-Galactose + Sucrose (R06070, EC 3.2.1.22)
- 1,4-beta-D-Glucan(n+1) + H2O <=> 1,4-beta-D-Glucan(n) + beta-D-Glucose (R06077, EC 3.2.1.21)
- 1,3-beta-D-Glucan(n+1) + H2O <=> 1,3-beta-D-Glucan(n) + alpha-D-Glucose (R06078, EC 3.2.1.58)
- Isomaltose + H2O <=> alpha-D-Glucose + D-Glucose (R06080, EC 3.2.1.10)
- beta-1,4-Poly-N-acetyl-D-glucosamine(n+1) + H2O <=> N-Acetyl-D-glucosamine + beta-1,4-Poly-N-acetyl-D-glucosamine(n) (R06081, EC 3.2.1.14)
- beta-1,4-Poly-N-acetyl-D-glucosamine(n+2) + H2O <=> Chitobiose + beta-1,4-Poly-N-acetyl-D-glucosamine(n) (R06082, EC 3.2.1.14)
- Maltose + H2O <=> 2 alpha-D-Glucose (R06084, EC 3.2.1.20)
- Sucrose + H2O <=> D-Fructose + D-Glucose (R06087, EC 3.2.1.20, 3.2.1.48)
- Sucrose + H2O <=> beta-D-Fructose + alpha-D-Glucose (R06088, EC 3.2.1.20, 3.2.1.26)
- Melibiose + H2O <=> D-Galactose + D-Glucose (R06091, EC 3.2.1.22)
- Cellobiose + H2O <=> 2 beta-D-Glucose (R06092, EC 3.2.1.21)
- Galactinol + H2O <=> myo-Inositol + D-Galactose (R06093, EC 3.2.1.22)
- Galabiosylceramide + H2O <=> Galactosylceramide + D-Galactose (R06094, EC 3.2.1.22)
- Manninotriose + H2O <=> D-Galactose + Melibiose (R06096, EC 3.2.1.22)
- Lactose + H2O <=> alpha-D-Glucose + D-Galactose (R06098, EC 3.2.1.108, 3.2.1.23)
- Lactosylceramide + H2O <=> Glucosylceramide + D-Galactose (R06099, EC 3.2.1.23)
- Raffinose + H2O <=> Melibiose + D-Fructose (R06100, EC 3.2.1.26)
- Stachyose + H2O <=> Manninotriose + D-Fructose (R06101, EC 3.2.1.26)
- Sucrose 6'-phosphate + H2O <=> beta-D-Fructose + alpha-D-Glucose 6-phosphate (R06102, EC 3.2.1.26)
- Trehalose + H2O <=> 2 D-Glucose (R06103, EC 3.2.1.28)
- Cellobiose + H2O <=> 2 D-Glucose (R06104, EC 3.2.1.74)
- Cellotriose + H2O <=> Cellobiose + D-Glucose (R06105, EC 3.2.1.74)
- Cellotetraose + H2O <=> Cellotriose + D-Glucose (R06106, EC 3.2.1.74)
- Cellopentaose + H2O <=> Cellotetraose + D-Glucose (R06107, EC 3.2.1.74)
- Celloheptaose + H2O <=> Cellohexaose + D-Glucose (R06108, EC 3.2.1.74)
- Cellohexaose + H2O <=> Cellopentaose + D-Glucose (R06109, EC 3.2.1.74)
- Lactose 6'-phosphate + H2O <=> beta-D-Glucose + D-Galactose 6-phosphate (R06110, EC 3.2.1.85)
- G10518 + H2O <=> D-Glucose + D-Glucose 6-phosphate (R06112, EC 3.2.1.86)
- H2O + Trehalose 6-phosphate <=> D-Glucose + D-Glucose 6-phosphate (R06113, EC 3.2.1.122, 3.2.1.93)
- Lactose + H2O <=> D-Glucose + beta-D-Galactose (R06114, EC 3.2.1.108, 3.2.1.23)
- H2O + Maltose 6'-phosphate <=> D-Glucose + D-Glucose 6-phosphate (R06115, EC 3.2.1.122)
- Lc4 + H2O <=> Lacto-N-biose + Lactose (R06116, EC 3.2.1.140)
- G10523 + H2O <=> L-Fucose + Methyl beta-D-galactoside (R06118, EC 3.2.1.63)
- (R)-Limonene + [Reduced NADPH---hemoprotein reductase] + Oxygen <=> (+)-trans-Carveol + [Oxidized NADPH---hemoprotein reductase] + H2O (R06119, EC 1.14.14.53)
- alpha-Amino acid + H2O + Oxygen <=> 2-Oxo acid + Ammonia + Hydrogen peroxide (R06124, EC 1.4.3.1, 1.4.3.11)
- Amide + H2O <=> Carboxylate + Ammonia (R06134, EC 3.5.1.1, 3.5.1.19)
- Amidine + H2O <=> Amide + Ammonia (R06138, EC 3.5.3.12, 3.5.3.13)
- Thomsen-Friedenreich antigen + H2O <=> G10607 + [Protein]-L-serine (R06140, EC 3.2.1.97)
- Chitobiose + H2O <=> 2 N-Acetyl-D-glucosamine (R06141, EC 3.2.1.52)
- Epimelibiose + H2O <=> D-Mannose + D-Galactose (R06142, EC 3.2.1.22)
- G10530 + H2O <=> N,6-O-Disulfo-D-glucosamine + D-Glucuronate (R06143, EC 3.2.1.56)
- 3-Ketolactose + H2O <=> 3-Keto-beta-D-galactose + beta-D-Glucose (R06144, EC 3.2.1.23)
- Galactosylceramide + N-Acetylneuraminate <=> GM4 + H2O (R06147, EC 3.2.1.18)
- 1,6-alpha-D-Mannosyloligosaccharide(n+1) + H2O <=> D-Mannose + G10542(n) (R06149, EC 3.2.1.137)
- G10540 + H2O <=> D-Mannose + G10542 (R06150, EC 3.2.1.137, 3.2.1.77)
- G10541 + H2O <=> D-Mannose + G10542 (R06151, EC 3.2.1.77)
- Stachyose + H2O <=> Raffinose + D-Galactose (R06152, EC 3.2.1.22)
- Methylamine + Oxygen + H2O <=> Formaldehyde + Ammonia + Hydrogen peroxide (R06154, EC 1.4.3.21)
- G10544 + H2O <=> Starch + N-Acylsphingosine (R06157, EC 3.2.1.123)
- Starch + H2O <=> 1,4-alpha-D-Glucan + alpha-D-Glucose (R06158, EC 3.2.1.33)
- Cyclomaltodextrin + H2O <=> 1,4-alpha-D-Glucan (R06160, EC 3.2.1.54)
- Bis-D-fructose 2',1:2,1'-dianhydride + H2O <=> Inulobiose (R06161, EC 4.2.1.179)
- Chitosan(n+m) + H2O <=> Chitosan(n) + Chitosan(m) (R06175, EC 3.2.1.132)
- Starch(n+1) + H2O <=> alpha-D-Glucose + Starch(n) (R06199, EC 3.2.1.10, 3.2.1.3)
- 1,4-beta-D-Glucan(n+2) + H2O <=> 1,4-beta-D-Glucan(n) + Cellobiose (R06200, EC 3.2.1.4, 3.2.1.91)
- Pectic acid(n+1) + H2O <=> D-Galacturonate + Pectic acid(n) (R06201, EC 3.2.1.15, 3.2.1.67)
- G10534(n+1) + H2O <=> D-Galactose + G10534(n) (R06202, EC 3.2.1.23)
- D-Xylose + Xylan(n) <=> Xylan(n+1) + H2O (R06203, EC 3.2.1.37)
- 1,3-beta-D-Glucan(n+1) + H2O <=> D-Glucose + 1,3-beta-D-Glucan(n) (R06204, EC 3.2.1.39)
- H2O + G10499(n+m) <=> G10499(n) + G10499(m) (R06206, EC 3.2.1.65)
- G10532(n+1) + H2O <=> D-Mannose + G10532(n) (R06207, EC 3.2.1.25)
- G10535(n+1) + H2O <=> D-Fructose + G10535(n) (R06208, EC 3.2.1.80)
- Starch(n+m) + H2O <=> Starch(n) + Starch(m) (R06209, EC 3.2.1.1)
- Sucrose 6'-phosphate + H2O <=> Sucrose + Orthophosphate (R06211, EC 3.1.3.24)
- D-Glucosamine + Chitosan(n) <=> Chitosan(n+1) + H2O (R06225, EC 3.2.1.165)
- Trehalose 6-phosphate + H2O <=> Trehalose + Orthophosphate (R06228, EC 3.1.3.12)
- Pectic acid(n+2) + H2O <=> G02614 + Pectic acid(n) (R06239, EC 3.2.1.15)
- beta-1,4-Poly-N-acetyl-D-glucosamine + n H2O <=> Chitosan + n Acetate (R06241, EC 3.5.1.41)
- Pectin + n H2O <=> n Methanol + Pectic acid (R06250, EC 3.1.1.11)
- GM1 + N-Acetylneuraminate <=> GD1a + H2O (R06253, EC 3.2.1.18)
- 2 I-Urobilinogen + Oxygen <=> 2 Urobilin + 2 H2O (R06254)
- 2 L-Urobilinogen + Oxygen <=> 2 L-Urobilin + 2 H2O (R06255)
- Magnesium protoporphyrin monomethyl ester + NADPH + H+ + Oxygen <=> 13(1)-Hydroxy-magnesium-protoporphyrin IX 13-monomethyl ester + NADP+ + H2O (R06265, EC 1.14.13.81)
- 13(1)-Hydroxy-magnesium-protoporphyrin IX 13-monomethyl ester + NADPH + H+ + Oxygen <=> 13(1)-Oxo-magnesium-protoporphyrin IX 13-monomethyl ester + NADP+ + 2 H2O (R06266, EC 1.14.13.81)
- 13(1)-Oxo-magnesium-protoporphyrin IX 13-monomethyl ester + NADPH + H+ + Oxygen <=> Divinylprotochlorophyllide + NADP+ + 2 H2O (R06267, EC 1.14.13.81)
- Magnesium protoporphyrin monomethyl ester + S-Adenosyl-L-methionine + H2O <=> 13(1)-Hydroxy-magnesium-protoporphyrin IX 13-monomethyl ester + 5'-Deoxyadenosine + L-Methionine (R06268, EC 1.21.98.3)
- Sulfatide + H2O <=> Galactosylceramide + Sulfate (R06280, EC 3.1.6.1, 3.1.6.8)
- Chlorophyllide + Oxidized ferredoxin + 2 ADP + 2 Orthophosphate <=> Protochlorophyllide + Reduced ferredoxin + 2 ATP + 2 H2O (R06282, EC 1.3.7.7)
- H2O + 3'-LM1-NeuGc <=> N-Acylsphingosine + nLc4 (R06283, EC 3.2.1.123)
- ent-Kaurene + [Reduced NADPH---hemoprotein reductase] + Oxygen <=> Kaur-16-en-18-ol + [Oxidized NADPH---hemoprotein reductase] + H2O (R06291, EC 1.14.14.86)
- Kaur-16-en-18-ol + [Reduced NADPH---hemoprotein reductase] + Oxygen <=> Kaur-16-en-18-al + [Oxidized NADPH---hemoprotein reductase] + 2 H2O (R06292, EC 1.14.14.86)
- Kaur-16-en-18-al + [Reduced NADPH---hemoprotein reductase] + Oxygen <=> Kaur-16-en-18-oic acid + [Oxidized NADPH---hemoprotein reductase] + H2O (R06293, EC 1.14.14.86)
- Kaur-16-en-18-oic acid + [Reduced NADPH---hemoprotein reductase] + Oxygen <=> ent-7alpha-Hydroxykaur-16-en-19-oic acid + [Oxidized NADPH---hemoprotein reductase] + H2O (R06294, EC 1.14.14.107)
- ent-7alpha-Hydroxykaur-16-en-19-oic acid + [Reduced NADPH---hemoprotein reductase] + Oxygen <=> Gibberellin A12 aldehyde + [Oxidized NADPH---hemoprotein reductase] + 2 H2O (R06295, EC 1.14.14.107)
- ent-7alpha-Hydroxykaur-16-en-19-oic acid + [Reduced NADPH---hemoprotein reductase] + Oxygen <=> 6beta,7beta-Dihydroxykaurenoic acid + [Oxidized NADPH---hemoprotein reductase] + H2O (R06296, EC 1.14.14.107)
- Gibberellin A12 aldehyde + [Reduced NADPH---hemoprotein reductase] + Oxygen <=> Gibberellin A12 + [Oxidized NADPH---hemoprotein reductase] + H2O (R06297, EC 1.14.14.107)
- Taxa-4(5),11(12)-diene + [Reduced NADPH---hemoprotein reductase] + Oxygen <=> Taxa-4(20),11(12)-dien-5alpha-ol + [Oxidized NADPH---hemoprotein reductase] + H2O (R06306, EC 1.14.14.176)
- Taxa-4(20),11(12)-dien-5alpha-ol + [Reduced NADPH---hemoprotein reductase] + Oxygen <=> Taxa-4(20),11(12)-dien-5alpha,13alpha-diol + [Oxidized NADPH---hemoprotein reductase] + H2O (R06308, EC 1.14.14.106)
- Taxa-4(20),11(12)-dien-5alpha-yl acetate + [Reduced NADPH---hemoprotein reductase] + Oxygen <=> Taxa-4(20),11(12)-dien-5alpha-acetoxy-10beta-ol + [Oxidized NADPH---hemoprotein reductase] + H2O (R06309, EC 1.14.14.105)
- 9alpha-Copalyl diphosphate + H2O <=> Aphidicolan-16beta-ol + Diphosphate (R06313, EC 4.2.3.42)
- Gibberellin A15 open lactone + 2-Oxoglutarate + Oxygen <=> Gibberellin A24 + Succinate + CO2 + H2O (R06323, EC 1.14.11.12)
- (-)-Abietadiene + [Reduced NADPH---hemoprotein reductase] + Oxygen <=> Abietinol + [Oxidized NADPH---hemoprotein reductase] + H2O (R06351, EC 1.14.14.144)
- Abietinol + [Reduced NADPH---hemoprotein reductase] + Oxygen <=> Abietal + [Oxidized NADPH---hemoprotein reductase] + 2 H2O (R06354, EC 1.14.14.145)
- Abietal + H2O + NAD+ <=> Abietate + NADH + 2 H+ (R06357, EC 1.2.1.74)
- Isopenicillin N + Acyl-CoA + H2O <=> Penicillin + CoA + L-2-Aminoadipate (R06361, EC 2.3.1.164)
- Penicillin + H2O <=> Penicilloic acid (R06363, EC 3.5.2.6)
- Perillyl aldehyde + H2O + NAD+ <=> Perillic acid + NADH + H+ (R06366, EC 1.2.1.3)
- Perillic acid + CoA + ATP <=> Perillyl-CoA + H2O + ADP + Orthophosphate (R06367, EC 6.2.1.-)
- Perillic acid + CoA + ATP <=> Perillyl-CoA + H2O + AMP + Diphosphate (R06368, EC 6.2.1.-)
- Perillyl-CoA + H2O <=> 2-Hydroxy-4-isopropenylcyclohexane-1-carboxyl-CoA (R06369, EC 4.2.1.-)
- 4-Isopropenyl-2-oxy-cyclohexanecarboxyl-CoA + H2O <=> 3-Isopropenylpimelyl-CoA (R06371, EC 3.7.1.-)
- (1R,4R)-Dihydrocarvone + NADPH + Oxygen + H+ <=> (4R,7R)-4-Isopropenyl-7-methyl-2-oxo-oxepanone + NADP+ + H2O (R06386, EC 1.14.13.105)
- (1R,4S)-Iso-dihydrocarvone + NADPH + Oxygen + H+ <=> (4S,7R)-4-Isopropenyl-7-methyl-2-oxo-oxepanone + NADP+ + H2O (R06387, EC 1.14.13.105)
- (1S,4R)-Iso-dihydrocarvone + NADPH + Oxygen + H+ <=> (3S,6R)-6-Isopropenyl-3-methyl-2-oxo-oxepanone + NADP+ + H2O (R06388, EC 1.14.13.105)
- (1S,4S)-Dihydrocarvone + NADPH + Oxygen + H+ <=> (3S,6S)-6-Isopropenyl-3-methyl-2-oxo-oxepanone + NADP+ + H2O (R06389, EC 1.14.13.105)
- (4R,7R)-4-Isopropenyl-7-methyl-2-oxo-oxepanone + H2O <=> (3R)-6-Hydroxy-3-isopropenyl-heptanoate (R06390, EC 3.1.1.83)
- (3S,6R)-6-Isopropenyl-3-methyl-2-oxo-oxepanone + H2O <=> (5R)-6-Hydroxy-5-isopropenyl-2-methylhexanoate (R06391, EC 3.1.1.83)
- (4S,7R)-4-Isopropenyl-7-methyl-2-oxo-oxepanone + H2O <=> (3S)-6-Hydroxy-3-isopropenyl-heptanoate (R06392, EC 3.1.1.83)
- (3S,6S)-6-Isopropenyl-3-methyl-2-oxo-oxepanone + H2O <=> (5S)-6-Hydroxy-5-isopropenyl-2-methylhexanoate (R06393, EC 3.1.1.83)
- (3R)-3-Isopropenyl-6-oxoheptanoate + CoA + ATP <=> (3R)-3-Isopropenyl-6-oxoheptanoyl-CoA + H2O + ADP + Orthophosphate (R06396, EC 6.2.1.-)
- (R)-Limonene + NADH + Oxygen + H+ <=> Limonene-1,2-epoxide + NAD+ + H2O (R06398, EC 1.14.13.107)
- (1S,4R)-1-Hydroxy-2-oxolimonene + NADPH + Oxygen + H+ <=> (4R)-7-Hydroxy-4-isopropenyl-7-methyl-2-oxo-oxepanone + NADP+ + H2O (R06400, EC 1.14.13.105)
- alpha-Pinene + Reduced acceptor + Oxygen <=> Myrtenol + H2O + Acceptor (R06401, EC 1.14.-.-)
- Myrtenol + Oxygen + Acceptor <=> Myrtenal + 2 H2O + Reduced acceptor (R06402, EC 1.1.-.-)
- Myrtenal + H2O + Acceptor <=> Myrtenic acid + Reduced acceptor (R06403, EC 1.2.-.-)
- alpha-Pinene + Oxygen + 2 H+ + 2 e- <=> Pinocarveol + H2O (R06404, EC 1.14.-.-)
- alpha-Pinene + NADH + H+ + Oxygen <=> alpha-Pinene-oxide + NAD+ + H2O (R06406, EC 1.14.13.-)
- (Z)-2-Methyl-5-isopropylhexa-2,5-dienal + NAD+ + H2O <=> cis-2-Methyl-5-isopropylhexa-2,5-dienoic acid + NADH + H+ (R06407, EC 1.2.1.-)
- trans-2-Methyl-5-isopropylhexa-2,5-dienal + NAD+ + H2O <=> trans-2-Methyl-5-isopropylhexa-2,5-dienoic acid + NADH + H+ (R06408, EC 1.2.1.-)
- cis-2-Methyl-5-isopropylhexa-2,5-dienoyl-CoA + H2O <=> 3-Hydroxy-2,6-dimethyl-5-methylene-heptanoyl-CoA (R06411, EC 4.2.1.17)
- trans-2-Methyl-5-isopropylhexa-2,5-dienoyl-CoA + H2O <=> 3-Hydroxy-2,6-dimethyl-5-methylene-heptanoyl-CoA (R06412, EC 4.2.1.17)
- 3-Isopropylbut-3-enoyl-CoA + H2O <=> 3-Isopropyl-3-butenoic acid + CoA (R06415, EC 3.1.2.-)
- Geranyl diphosphate + H2O <=> (-)-alpha-Terpineol + Diphosphate (R06421, EC 4.2.3.108, 4.2.3.111)
- dTDP-4-oxo-6-deoxy-D-glucose <=> dTDP-2,6-dideoxy-D-glycero-hex-2-enos-4-ulose + H2O (R06428, EC 4.2.1.159)
- 5 Methylmalonyl-CoA + 2 Malonyl-CoA + (2S)-Ethylmalonyl-CoA + 7 NADPH + 7 H+ <=> 8 CoA + Tylactone + 8 CO2 + 3 H2O + 7 NADP+ (R06448)
- 5-O-beta-D-Mycaminosyltylactone + 2 NADPH + 2 Oxygen + 2 H+ <=> 20-Oxo-5-O-beta-mycaminosyltylactone + 2 NADP+ + 3 H2O (R06449)
- Malonyl-CoA + 6 Methylmalonyl-CoA + 6 NADPH + 6 H+ <=> 8,8a-Deoxyoleandolide + 7 CoA + 7 CO2 + H2O + 6 NADP+ (R06453)
- 8,8a-Deoxyoleandolide + 2 NADPH + 2 H+ + 2 Oxygen <=> Oleandolide + 2 NADP+ + 3 H2O (R06454)
- 5 (S)-Methylmalonyl-CoA + Malonyl-CoA + 5 NADPH + 5 H+ <=> 10-Deoxymethynolide + 6 CoA + 6 CO2 + 5 NADP+ + 2 H2O (R06458, EC 2.3.1.239)
- 6 (S)-Methylmalonyl-CoA + Malonyl-CoA + 5 NADPH + 5 H+ <=> Narbonolide + 7 CoA + 7 CO2 + 5 NADP+ + 2 H2O (R06459, EC 2.3.1.240)
- 10-Deoxymethymycin + 2 Reduced ferredoxin + Oxygen + 2 H+ <=> Neomethymycin + 2 Oxidized ferredoxin + H2O (R06462, EC 1.14.15.33)
- 10-Deoxymethymycin + 2 Reduced ferredoxin + Oxygen + 2 H+ <=> Methymycin + 2 Oxidized ferredoxin + H2O (R06463, EC 1.14.15.33)
- Narbomycin + 2 Reduced ferredoxin + 2 H+ + Oxygen <=> Pikromycin + 2 Oxidized ferredoxin + H2O (R06464, EC 1.14.15.33)
- 6,8a-Seco-6,8a-deoxy-5-oxoavermectin ''2a'' aglycone + NADPH + Oxygen <=> 5-Oxoavermectin ''2a'' aglycone + NADP+ + H2O (R06465, EC 1.14.-.-)
- 6,8a-Seco-6,8a-deoxy-5-oxoavermectin ''1a'' aglycone + NADPH + Oxygen <=> 5-Oxoavermectin ''1a'' aglycone + NADP+ + H2O (R06467, EC 1.14.-.-)
- 6,8a-Seco-6,8a-deoxy-5-oxoavermectin ''2b'' aglycone + NADPH + Oxygen <=> 5-Oxoavermectin ''2b'' aglycone + NADP+ + H2O (R06468, EC 1.14.-.-)
- 6,8a-Seco-6,8a-deoxy-5-oxoavermectin ''1b'' aglycone + NADPH + Oxygen <=> 5-Oxoavermectin ''1b'' aglycone + NADP+ + H2O (R06470, EC 1.14.-.-)
- 2-Methylbutanoyl-CoA + 5 Methylmalonyl-CoA + 7 Malonyl-CoA + 9 NADPH + 9 H+ <=> 6,8a-Seco-6,8a-deoxy-5-oxoavermectin ''2a'' aglycone + 12 CO2 + 13 CoA + 5 H2O + 9 NADP+ (R06480)
- 2-Methylbutanoyl-CoA + 5 Methylmalonyl-CoA + 7 Malonyl-CoA + 9 NADPH + 9 H+ <=> 6,8a-Seco-6,8a-deoxy-5-oxoavermectin ''1a'' aglycone + 12 CO2 + 13 CoA + 6 H2O + 9 NADP+ (R06481)
- 2-Methylpropanoyl-CoA + 5 Methylmalonyl-CoA + 7 Malonyl-CoA + 9 NADPH + 9 H+ <=> 6,8a-Seco-6,8a-deoxy-5-oxoavermectin ''2b'' aglycone + 12 CO2 + 13 CoA + 5 H2O + 9 NADP+ (R06482)
- 2-Methylpropanoyl-CoA + 5 Methylmalonyl-CoA + 7 Malonyl-CoA + 9 NADPH + 9 H+ <=> 6,8a-Seco-6,8a-deoxy-5-oxoavermectin ''1b'' aglycone + 12 CO2 + 13 CoA + 6 H2O + 9 NADP+ (R06483)
- dTDP-glucose <=> dTDP-4-oxo-6-deoxy-D-glucose + H2O (R06513, EC 4.2.1.46)
- (3R)-3-Isopropenyl-6-oxoheptanoate + CoA + ATP <=> (3R)-3-Isopropenyl-6-oxoheptanoyl-CoA + H2O + AMP + Diphosphate (R06515, EC 6.2.1.-)
- Dihydroceramide + H2O <=> Fatty acid + Sphinganine (R06518, EC 3.5.1.23)
- Dihydroceramide + 2 Ferrocytochrome b5 + Oxygen + 2 H+ <=> N-Acylsphingosine + 2 Ferricytochrome b5 + 2 H2O (R06519, EC 1.14.19.17)
- Sphinganine 1-phosphate + H2O <=> Sphinganine + Orthophosphate (R06520, EC 3.1.3.4, 3.1.3.-)
- Sphingosine 1-phosphate + H2O <=> Sphingosine + Orthophosphate (R06521, EC 3.1.3.4, 3.1.3.-)
- Ceramide 1-phosphate + H2O <=> N-Acylsphingosine + Orthophosphate (R06522, EC 3.1.3.4, 3.1.3.-)
- Sphinganine + 2 Ferrocytochrome b5 + Oxygen + 2 H+ <=> Phytosphingosine + 2 Ferricytochrome b5 + H2O (R06525, EC 1.14.18.5)
- Dihydroceramide + 2 Ferrocytochrome b5 + Oxygen + 2 H+ <=> Phytoceramide + 2 Ferricytochrome b5 + H2O (R06526, EC 1.14.18.5)
- Phytoceramide + H2O <=> Fatty acid + Phytosphingosine (R06528, EC 3.5.1.23)
- Leucocyanidin + NADPH + H+ <=> (+)-Catechin + NADP+ + H2O (R06532, EC 1.17.1.3)
- Leucodelphinidin + NADPH + H+ <=> (+)-Gallocatechin + NADP+ + H2O (R06533, EC 1.17.1.3)
- Apigenin + [Reduced NADPH---hemoprotein reductase] + Oxygen <=> Luteolin + [Oxidized NADPH---hemoprotein reductase] + H2O (R06537, EC 1.14.14.81, 1.14.14.82)
- Kaempferol + [Reduced NADPH---hemoprotein reductase] + Oxygen <=> Quercetin + [Oxidized NADPH---hemoprotein reductase] + H2O (R06538, EC 1.14.14.81, 1.14.14.82)
- Dihydromyricetin + 2-Oxoglutarate + Oxygen <=> Myricetin + Succinate + CO2 + H2O (R06539, EC 1.14.20.6)
- cis-3,4-Leucopelargonidin + 2-Oxoglutarate + Oxygen <=> Dihydrokaempferol + Succinate + CO2 + H2O (R06540, EC 1.14.20.4)
- Pentahydroxyflavanone + 2-Oxoglutarate + Oxygen <=> Tricetin + Succinate + CO2 + H2O (R06551, EC 1.14.20.5)
- Formononetin + [Reduced NADPH---hemoprotein reductase] + Oxygen <=> 2'-Hydroxyformononetin + [Oxidized NADPH---hemoprotein reductase] + H2O (R06560, EC 1.14.14.89, 1.14.14.90)
- Biochanin A + [Reduced NADPH---hemoprotein reductase] + Oxygen <=> 2'-Hydroxybiochanin A + [Oxidized NADPH---hemoprotein reductase] + H2O (R06561, EC 1.14.14.90)
- p-Coumaroyl-CoA + 3 Malonyl-CoA + NADPH + H+ <=> Isoliquiritigenin + 4 CoA + 3 CO2 + NADP+ + H2O (R06568, EC 2.3.1.170)
- Coniferyl aldehyde + NADPH + H+ + Oxygen <=> 5-Hydroxyconiferaldehyde + NADP+ + H2O (R06572, EC 1.14.13.-)
- Coniferyl alcohol + NADPH + H+ + Oxygen <=> 5-Hydroxyconiferyl alcohol + NADP+ + H2O (R06573, EC 1.14.13.-)
- 4-Coumaroylshikimate + [Reduced NADPH---hemoprotein reductase] + Oxygen <=> 5-O-Caffeoylshikimic acid + [Oxidized NADPH---hemoprotein reductase] + H2O (R06582, EC 1.14.14.96)
- Iminoerythrose 4-phosphate + Phosphoenolpyruvate + H2O <=> AminoDAHP + Orthophosphate (R06591)
- AminoDHQ <=> 5-Amino-5-deoxy-3-dehydroshikimate + H2O (R06593)
- 5-Amino-5-deoxy-3-dehydroshikimate <=> 3-Amino-5-hydroxybenzoate + H2O (R06595, EC 4.2.1.144)
